# Carboxypeptidase A1 (gene CPA1, UniProt P00730, BMDBP01068)

Organism: Bos taurus
Type: enzyme
EC: 3.4.17.1
General function: Amino acid transport and metabolism
Specific function: Carboxypeptidase that catalyzes the release of a C-terminal amino acid, but has little or no action with -Asp, -Glu, -Arg, -Lys or -Pro.

## Associated metabolites
Zinc